Pathway figure: Main mechanisms of therapy targeting TME in SMARCA4-UT
Paper: The golden key to open mystery boxes of SMARCA4-deficient undifferentiated thoracic tumor: focusing immunotherapy, tumor microenvironment and epigenetic regulation. Xiang Li, et al. Cancer Gene Ther. 2024 Feb 13;31(5). PMC11101339, F5
Candidate Homo sapiens genes, from OCR of the figure and alias matching: FAS, APC, CD4, CXCL9, IFNG, EZH2

Caption: Tumor-associated antigens (TAAs), those released by tumor cells killed by radiation, are presented to immune cells, and activated CD8+ Teffs are recruited to the tumor and release IFN-γ. The level of PD-1 on CD8+ Teffs and PD-L1 on tumor cells are increased, and tumor cells can be killed accompanied by enhanced response of PD-1 inhibitors. VEGF inhibits DCs maturation and the activation and infiltration of Teffs, while upregulating the activity of MDSCs and Tregs. OVs selectively kill cancer cells, thereby releasing TAAs, PAMPs and DAMPs to activate APCs. OVs promote the production of IFN and T cell-recruiting chemokines to recruit Teffs into the tumor, and induce PD-L1 expression on tumor cells and MHC I expression. Furthermore, oncolytic virotherapy decreases immunosuppressive cells, and reduces VEGF levels in TME. EZH2 inhibitor promotes the growth, differentiation and activation of NK cells, and promotes the secretion of CXCL9 and CXCL10 to recruit NK cells, M1 TAMs, and CD4+ and CD8+ Teffs to the tumor, thereby killing tumor cells. EZH2 inhibitor upregulates the expression of MHC I and MHC II and increases the expression of PD-L1 on tumor cells and PD-1 on CD8+ Teffs. Furthermore, EZH2 inhibitor decreases Tregs infiltration and inhibits VEGF-A/AKT signaling pathway.(Created with BioRender.com)
